Category: AAA ATPase
Organism: Homo sapiens
Source: UniProt family, family

Members (35):
AFG2A, AFG2B, ATAD1, ATAD2, ATAD2B, ATAD3A, ATAD3B, ATAD3C, ATAD5, BCS1L, FIGN, FIGNL1, FIGNL2, IQCA1, IQCA1L, KATNA1, KATNAL1, KATNAL2, NSF, NVL, PEX1, PEX6, PSMC1, PSMC2, PSMC3, PSMC4, PSMC5, PSMC6, RNF213, SPAST, TRIP13, VCP, VPS4A, VPS4B, WRNIP1